Il12a (MGI:MGI:96539)
Organism: Mus musculus
Type: Gene Ontology causal activity model

Annotated activities:
- Il12a has interleukin-12 beta subunit binding; input Il12b [physical interaction: PMID 15220916]
- Il12a acts causally upstream of or within defense response to protozoan [direct assay: PMID 19050265]
- Il12a acts causally upstream of or within T-helper 1 cell activation [direct assay: PMID 22851706]
- Il12a acts causally upstream of or within positive regulation of T cell proliferation [direct assay: PMID 11057672]
- Il12a acts causally upstream of or within cellular response to lipopolysaccharide [direct assay: PMID 19047410]
- Il12a acts causally upstream of or within defense response to protozoan (input Toxoplasma gondii RH) [genetic interaction: PMID 9348310]
- Il12a acts causally upstream of or within positive regulation of T cell differentiation [genetic interaction: PMID 22968459]
- Il12a acts causally upstream of or within T-helper 1 cell cytokine production [genetic interaction: PMID 15843532]
- Il12a acts causally upstream of or within positive regulation of type II interferon production [direct assay, genetic interaction: PMID 15843532, PMID 21444916, PMID 9348310]
- Il12a acts causally upstream of or within cell population proliferation (occurs in splenocyte) [genetic interaction: PMID 15843532]
Other statements:
- Il12a (contributes to cytokine activity (occurs in T cell)) [direct assay: PMID 11057672]
- Il12a (located in cell surface) [direct assay: PMID 20818394]
- Il12a (located in cytoplasm) [direct assay: PMID 11737071]
- Il12a (located in extracellular region) [direct assay: PMID 15220916]
- Il12a (part of interleukin-12 complex) [direct assay: PMID 15220916]